Gene expression of SOCS by STAT dimer ( JAK-STAT pathway and regulation pathway Diagram )
Source: INOH, through Pathway Commons. Organism: Homo sapiens.
Genes (7): STAT1, STAT2, STAT3, STAT4, STAT5A, STAT5B, STAT6
These relations were computed from reaction records, so a cited paper may support only one of the underlying steps. Where INOH names a whole class, such as kinases, every member is listed, tested or not.

Network:
- Found in complexes with one another: STAT1, STAT2, STAT3, STAT4, STAT5A, STAT5B, STAT6 [PMID 8662591, 8943351, 12039028, 12040185, 14681455, 15561601 and 2 more].